Gdap2 (MGI:MGI:1338001)
GO-CAM causal activity model. Organism: Mus musculus.

Annotated activities:
- Gdap2 acts causally upstream of or within response to retinoic acid [PMID 10217254]
- Gdap2 has no recorded molecular function [GO_REF:0000015]